# protein phosphatase 1F
KEGG ortholog K17502
Symbol: PPM1F, POPX2
EC: 3.1.3.16

Functional classification:
* KEGG Orthology (KO) > Brite Hierarchies > Protein families: metabolism > Protein phosphatases and associated proteins
* Enzymes > 3. Hydrolases > 3.1  Acting on ester bonds > 3.1.3  Phosphoric-monoester hydrolases > 3.1.3.16  protein-serine/threonine phosphatase
* Protein phosphatases and associated proteins > Protein serine/threonine phosphatases > Mg2+- or Mn2+- dependent protein phosphatases (PPMs) > PPM1 phosphatases (PP2C)

Genes in model organisms:
* Homo sapiens (human): PPM1F
* Mus musculus (house mouse): Ppm1f
* Rattus norvegicus (rat): Ppm1f
* Danio rerio (zebrafish): ppm1f

Cross-references:
* GO: 0004722

References:
* Singh P et al. Investigation of POPX2 phosphatase functions by comparative phosphoproteomic analysis. Proteomics 11:2891-900 (2011) PMID:21656682
